NBR1 protein (gene NBR1, UniProt A6QQS9, BMDBP02516)

Organism: Bos taurus
Type: enzyme
General function: Involved in zinc ion binding

Associated metabolites:
Zinc